Type: protein
Organism: Homo sapiens

Curated causal relations that act on it:
MYOD1/SWI/SNF complex (complex: MYOD1, PBX1, SWI/SNF complex) increases the expression of [this protein] by transcriptional regulation (indirect).
  Evidence (PMID 15870273; Homo sapiens, muscle): Swi/snf enzymes are necessary for myod to activate muscle gene transcription / myod increased the expression of 94 genes and decreased that of 70 genes /these 94 genes (represented by 96 array features) were analyzed for their dependence on a functional brg1-based swi/snf complex. In the presence of dominant-negative brg1, 29 genes did not achieve full activation by myod, as determined by statistical criteria (q 0.05) and a twofold or more decrease in expression level (table 1; see also table s1 in the supplemental material)

Regulated entity: MYLPF
Identifier: Q96A32
Protein name: Myosin regulatory light chain 11